# N-Methyl-L-proline
KEGG compound C22223

## Reactions
Stachydrine + NADH + H+ + Oxygen <=> N-Methyl-L-proline + Formaldehyde + NAD+ + H2O (R12511, EC 1.14.13.247)
Stachydrine + NADPH + H+ + Oxygen <=> N-Methyl-L-proline + Formaldehyde + NADP+ + H2O (R12512, EC 1.14.13.247)
Stachydrine + Co(I) corrinoid protein <=> Methyl-Co(III) corrinoid protein + N-Methyl-L-proline (R13185, EC 2.1.1.388)
